Reaction: Acetate + Glutaryl-CoA <-> Acetyl-CoA + Glutarate (SABIO-RK)

Acetobacter aceti: succinyl-CoA:acetate CoA-transferase (EC 2.8.3.18).
  - Acetyl-CoA + Glutarate => Acetate + Glutaryl-CoA; rate law Michaelis-Menten; recombinant; pH 8, 25 °C; concentration(Acetyl-CoA) 0.001 M, kcat 0.27 s^-1, Km(Glutarate) 0.29 M, kcat/Km(Glutarate) 0.93 M^-1 s^-1
Acidaminococcus fermentans: glutaconate CoA-transferase (EC 2.8.3.12), gctA (Q59111), gctB (Q59112), gctA (Q59111). Source: Oxygen exchange between acetate and the catalytic glutamate residue in glutaconate CoA-transferase from Acidaminococcus fermentans. Implications for the mechanism of CoA-ester hydrolysis (PMID 10409616).
  - Acetate + Glutaryl-CoA => Glutarate + Acetyl-CoA; recombinant; pH 7, 25 °C; concentration(unknown compound) 0.05 mg/ml, specific enz. activity 1.9e-06 katal g^-1, concentration(Acetate) 0.1 M, concentration(Glutaryl-CoA) 0.0002 M, Km(Acetate) 6.9e-05 M
Acidaminococcus fermentans: glutaconate CoA-transferase (EC 2.8.3.12), gctA (Q59111), gctB (Q59112), gctA (Q59111). Source: Glutaconate CoA-transferase from Acidaminococcus fermentans (PMID 6945182).
  - Acetate + Glutaryl-CoA => Acetyl-CoA + Glutarate; pH 7, 25 °C; Km(Glutaryl-CoA) 1.5e-05 M, concentration(unknown compound) 0 to 8.334e-07 katal l^-1, concentration(Glutaryl-CoA) 0 to 0.0001 M, concentration(Acetate) 0.2 M